Slc43a1 (MGI:MGI:1931352)
Organism: Mus musculus
Type: Gene Ontology causal activity model

Annotated activities:
- Slc43a1 has L-amino acid transmembrane transporter activity [direct assay: PMID 15659399]
- Slc43a1 acts causally upstream of or within L-amino acid transport [direct assay: PMID 15659399]